Target: LRIT1
Organism: Homo sapiens
Identifier: Q9P2V4
Protein name: Leucine-rich repeat, immunoglobulin-like domain and transmembrane domain-containing protein 1

Regulation collected from pathway and interaction resources:
FOXP3 (Forkhead box protein P3) regulates transcription of LRIT1 [HTRIdb; PMID 20554955]

Intercellular roles and location: adhesion, cell adhesion, cell surface, intracellular, plasma membrane, transmembrane, transmembrane predicted